ADP-L-glycero-beta-D-manno-heptose biosynthesis in Escherichia coli O1:K1 / APEC

Class: Nucleotide-sugar biosynthesis

Sub-pathway: ADP-L-glycero-beta-D-manno-heptose from D-glycero-beta-D-manno-heptose 7-phosphate
Step 1 of 4: Bifunctional protein HldE, gene hldE (Ecok1_30700), UniProt A1AFX4, EC 2.7.1.167, 2.7.7.70
  D-glycero-beta-D-manno-heptose 7-phosphate + ATP = D-glycero-beta-D-manno-heptose 1,7-bisphosphate + ADP + H(+) [RHEA:27473]
  D-glycero-beta-D-manno-heptose 1-phosphate + ATP + H(+) = ADP-D-glycero-beta-D-manno-heptose + diphosphate [RHEA:27465]
  Function: Catalyzes the phosphorylation of D-glycero-D-manno-heptose 7-phosphate at the C-1 position to selectively form D-glycero-beta-D-manno-heptose-1,7-bisphosphate.
  Function: Catalyzes the ADP transfer from ATP to D-glycero-beta-D-manno-heptose 1-phosphate, yielding ADP-D-glycero-beta-D-manno-heptose.
  Evidence for the pathway: by sequence model
Step 3 of 4: Bifunctional protein HldE, gene hldE (Ecok1_30700), UniProt A1AFX4, EC 2.7.1.167, 2.7.7.70
  D-glycero-beta-D-manno-heptose 7-phosphate + ATP = D-glycero-beta-D-manno-heptose 1,7-bisphosphate + ADP + H(+) [RHEA:27473]
  D-glycero-beta-D-manno-heptose 1-phosphate + ATP + H(+) = ADP-D-glycero-beta-D-manno-heptose + diphosphate [RHEA:27465]
  Evidence for the pathway: by sequence model
Step 4 of 4: ADP-L-glycero-D-manno-heptose-6-epimerase, gene hldD (Ecok1_36010), UniProt A1AHF5, EC 5.1.3.20
  ADP-D-glycero-beta-D-manno-heptose = ADP-L-glycero-beta-D-manno-heptose [RHEA:17577]
  Cofactors: NADP(+)
  Function: Catalyzes the interconversion between ADP-D-glycero-beta-D-manno-heptose and ADP-L-glycero-beta-D-manno-heptose via an epimerization at carbon 6 of the heptose.
  Evidence for the pathway: by sequence model
